Automatic matches of the figure's words to Homo sapiens gene names (unchecked): TRADD, MLKL, TRAF2, FADD, TAB2
Automatic matches of the figure's words to Mus musculus gene names (unchecked): Tradd, Mlkl, Traf2, Fadd, Tab2, Apk

Caption: Overview of the TNFR1 and TNFR2 signaling pathway. All TNFR1-exclusive signaling mediators are marked red, whereas all TNFR2-exclusive signaling components are shown in blue. All mediators used by both pathways are labeled orange.
Paper: Selective Targeting of TNF Receptors as a Novel Therapeutic Approach. Roman Fischer, et al. Front Cell Dev Biol. 2020;8:401. PMC7264106, F1
Pathway figure: TNFR1 and TNFR2 signaling pathway
